KRI1 (KRI1 homolog (S. cerevisiae))
Signalling relations curated in SPIKE. Organism: Homo sapiens.

Upstream: ATM regulates (effect not stated) KRI1 by phosphorylation [Matsuoka 2007, PMID 17525332]
Interacts with: RPLP0 (Y2H) [PMID 16169070]